Organism: Staphylococcus aureus (strain MSSA476)

Sub-pathway: protein N(6)-(lipoyl)lysine from octanoyl-[acyl-carrier-protein]
Member: Lipoyl synthase, gene lipA (SAS0795), UniProt Q6GB01, EC 2.8.1.8
  [[Fe-S] cluster scaffold protein carrying a second [4Fe-4S](2+) cluster] + N(6)-octanoyl-L-lysyl-[protein] + 2 oxidized [2Fe-2S]-[ferredoxin] + 2 S-adenosyl-L-methionine + 4 H(+) = [[Fe-S] cluster scaffold protein] + N(6)-[(R)-dihydrolipoyl]-L-lysyl-[protein] + 4 Fe(3+) + 2 hydrogen sulfide + 2 5'-deoxyadenosine + 2 L-methionine + 2 reduced [2Fe-2S]-[ferredoxin] [RHEA:16585]
  Cofactors: [4Fe-4S] cluster
  Location: Cytoplasm
  Evidence for the pathway: by sequence model

Pathway: protein lipoylation via endogenous pathway (protein modification) in Staphylococcus aureus (strain MSSA476).
